MNXR153941: 3R-3-Hydroxybutanoyl-acyl-carrier protein NADP oxidoreductase

Reaction: R-3-Hydroxybutanoyl-acyl-carrier protein (MNXM1094089) + NADP(+) (MNXM5) = acetoacetyl-[acp] (MNXM727386) + NADPH (MNXM738702)
Not balanced or not checked.
Compounds:
- R-3-Hydroxybutanoyl-acyl-carrier protein (MNXM1094089; biggM:r3hbACP)
- NADP(+) (MNXM5; chebi:58349), C21H25N7O17P3, charge -3, SMILES NC(=O)C1=CC=C[N+]([C@@H]2O[C@H](COP(=O)([O-])OP(=O)([O-])OC[C@H]3O[C@@H](N4C=NC5=C4N=CN=C5N)[C@H](OP(=O)([O-])[O-])[C@@H]3O)[C@@H](O)[C@H]2O)=C1
- acetoacetyl-[acp] (MNXM727386; chebi:2393), C4H5O2S*, charge 0, SMILES [*]SC(=O)CC(C)=O
- NADPH (MNXM738702; chebi:57783), C21H26N7O17P3, charge -4, SMILES NC(=O)C1=CN([C@@H]2O[C@H](COP(=O)([O-])OP(=O)([O-])OC[C@H]3O[C@@H](N4C=NC5=C4N=CN=C5N)[C@H](OP(=O)([O-])[O-])[C@@H]3O)[C@@H](O)[C@H]2O)C=CC1

The same reaction in each source database:
- BiGG 3HOXTPP (3R-3-Hydroxybutanoyl-acyl-carrier protein NADP oxidoreductase): Acetoacetyl-ACP + H+ + Nicotinamide adenine dinucleotide phosphate - reduced = Nicotinamide adenine dinucleotide phosphate + R-3-Hydroxybutanoyl-acyl-carrier protein
